Curated chemical-gene interactions, Comparative Toxicogenomics Database
Organism: organism not stated

The compound results in decreased activity of protein:
- VKORC1 (PMID 22322189)

Compound: 3-acetyl-5-methyltetronic acid (MeSH C576701)
